RHEA:50648: 2-(omega-methylthio)alkylmalate dehydratase

Enzyme classification: EC 4.2.1.170, 2-(omega-methylthio)alkylmalate dehydratase
Equation: 2-(2-methylsulfanyl)ethylmalate = 2-(2-methylsulfanyl)ethylmaleate + H2O
Left side:
- 2-(2-methylsulfanyl)ethylmalate [2-(2-methylthioethyl)malate(2−)]: CHEBI:58816; formula C7H10O5S, charge -2; SMILES CSCCC(O)(CC(=O)[O-])C(=O)[O-]
Right side:
- 2-(2-methylsulfanyl)ethylmaleate [2-(2-methylthio)ethylmaleate(2−)]: CHEBI:133499; formula C7H8O4S, charge -2; SMILES CSCC/C(=C/C(=O)[O-])C(=O)[O-]
- H2O [water]: CHEBI:15377; formula H2O, charge 0; SMILES O
Reaction SMILES (left to right): CSCCC(O)(CC(=O)[O-])C(=O)[O-]>>CSCC/C(=C/C(=O)[O-])C(=O)[O-].[H]O[H]
Status: approved, chemically balanced.
Gene Ontology function: GO:0120528 2-(omega-methylthio)alkylmalate dehydratase activity
Cross-references: MetaCyc RXN-18182
Comment: RHEA:50648 part of RHEA:50640
Specific form of: a 2-(omega-methylsulfanyl)alkylmalate = a 2-(omega-methylsulfanyl)alkylmaleate + H2O (RHEA:50632)

Enzymes curated in Swiss-Prot (3 proteins, 1 organisms):
- Arabidopsis thaliana (Mouse-ear cress): IIL1, 3-isopropylmalate dehydratase large subunit, chloroplastic (Q94AR8; experimental; PMID:19597944); SSU3, 3-isopropylmalate dehydratase small subunit 3 (Q9LYT7; experimental; PMID:19597944); SSU2, 3-isopropylmalate dehydratase small subunit 2 (Q9ZW84; experimental; PMID:19597944)

Literature: PMID:19597944
